Reaction: 8 (4Z,7Z,10Z,13Z,16Z,19Z)-docosahexaenoyl-CoA [side 1] + 24 FADH2 [side 2] + 3 CoA [side 2] + 24 NADPH [side 2] = 24 FAD [side 2] + 11 R group 2 Coenzyme A [side 1] + 24 NADP(+) [side 2]
Not balanced or not checked. Transport between compartments.
Compounds:
- (4Z,7Z,10Z,13Z,16Z,19Z)-docosahexaenoyl-CoA (MNXM1104405; chebi:74298), C43H62N7O17P3S, charge -4, SMILES CC/C=C\C/C=C\C/C=C\C/C=C\C/C=C\C/C=C\CCC(=O)SCCNC(=O)CCNC(=O)[C@H](O)C(C)(C)COP(=O)([O-])OP(=O)([O-])OC[C@H]1O[C@@H](N2C=NC3=C2N=CN=C3N)[C@H](O)[C@@H]1OP(=O)([O-])[O-]
- FADH2 (MNXM1105762; chebi:58307), C27H33N9O15P2, charge -2, SMILES CC1=CC2=C(C=C1C)N(C[C@H](O)[C@H](O)[C@H](O)COP(=O)([O-])OP(=O)([O-])OC[C@H]1O[C@@H](N3C=NC4=C3N=CN=C4N)[C@H](O)[C@@H]1O)C1=C(N2)C(=O)NC(=O)N1
- CoA (MNXM727276; chebi:57287), C21H32N7O16P3S, charge -4, SMILES CC(C)(COP(=O)([O-])OP(=O)([O-])OC[C@H]1O[C@@H](N2C=NC3=C2N=CN=C3N)[C@H](O)[C@@H]1OP(=O)([O-])[O-])[C@@H](O)C(=O)NCCC(=O)NCCS
- NADPH (MNXM738702; chebi:57783), C21H26N7O17P3, charge -4, SMILES NC(=O)C1=CN([C@@H]2O[C@H](COP(=O)([O-])OP(=O)([O-])OC[C@H]3O[C@@H](N4C=NC5=C4N=CN=C5N)[C@H](OP(=O)([O-])[O-])[C@@H]3O)[C@@H](O)[C@H]2O)C=CC1
- FAD (MNXM1364149; chebi:57692), C27H33N9O15P2, charge 0, SMILES CC1=CC2=C(C=C1C)N(C[C@H](O)[C@H](O)[C@H](O)COP(=O)(O)OP(=O)(O)OC[C@H]1O[C@@H](N3C=NC4=C3N=CN=C4N)[C@H](O)[C@@H]1O)C1=NC(=O)NC(=O)C1=N2
- R group 2 Coenzyme A (MNXM162348; biggM:R2coa_cho)
- NADP(+) (MNXM5; chebi:58349), C21H25N7O17P3, charge -3, SMILES NC(=O)C1=CC=C[N+]([C@@H]2O[C@H](COP(=O)([O-])OP(=O)([O-])OC[C@H]3O[C@@H](N4C=NC5=C4N=CN=C5N)[C@H](OP(=O)([O-])[O-])[C@@H]3O)[C@@H](O)[C@H]2O)=C1

The same reaction in each source database:
- BiGG: 3 Flavin adenine dinucleotide oxidized [mitochondrion] + 3 Nicotinamide adenine dinucleotide phosphate [mitochondrion] + 1.375 R group 2 Coenzyme A [cytosol] = 0.375 Coenzyme A [mitochondrion] + 3 Flavin adenine dinucleotide reduced [mitochondrion] + 3 H+ [mitochondrion] + 3 Nicotinamide adenine dinucleotide phosphate - reduced [mitochondrion] + Cervonyl coenzyme A [cytosol]

Names: R group artificial flux

Source identifiers: BiGG ARTFR213_cho
MetaNetX MNXR142644
